MITF
Organism: Homo sapiens
Identifier: O75030
Protein name: Microphthalmia-associated transcription factor

Regulation collected from pathway and interaction resources:
MAPK1 (Mitogen-activated protein kinase 1) activates (majority of sources) or inhibits MITF [HPRD, KEGG, PhosphoPoint, PhosphoSite, REACH, SIGNOR, SPIKE, Sparser, Wang, dbPTM, iPTMnet; PMID 9440696, 10673502, 10952390, 16162175, 16246839, 20701798, 12819038, 21887372, 27428965, 29121864]
GSK3B (Glycogen synthase kinase-3 beta) activates (majority of sources) or inhibits MITF [HPRD, HPRD-phos, PhosphoPoint, PhosphoSite, REACH, RLIMS-P, SIGNOR, Sparser, iPTMnet, phosphoELM; PMID 10587587, 25605940, 21838918, 29803170, 33332393, 21873430, 33875769]
RPS6KA1 (Ribosomal protein S6 kinase alpha-1) inhibits (majority of sources) or activates MITF [HPRD, PhosphoPoint, PhosphoSite, REACH, RLIMS-P, SIGNOR, SPIKE, Sparser, Wang, dbPTM, iPTMnet; PMID 10673502, 14726002, 20701798, 21749389, 21887372]
SOX10 (Transcription factor SOX-10) activates MITF [SPIKE; PMID 10938265, 10942418, 10973953, 10982026]
UBE2I (SUMO-conjugating enzyme UBC9) inhibits MITF [HINT, HPRD, Lit-BM-17, MPPI, SIGNOR, SPIKE; PMID 10694430, 16029420, 10673502, 16713569]
LEF1 (Lymphoid enhancer-binding factor 1) activates MITF [BioGRID, CA1, Cui2007, HINT, HPRD, InnateDB, Lit-BM-17, Wang; PMID 12048204, 12032083, 15024079]
PAX6 (Paired box protein Pax-6) activates MITF [HPRD, SPIKE; PMID 11350962, 12756174, 16189514]
PIAS3 (E3 SUMO-protein ligase PIAS3) inhibits MITF [HINT, HPRD, Lit-BM-17, SPIKE; PMID 11709556, 16029420, 16189514]
VSX2 (Visual system homeobox 2) inhibits MITF [SPIKE; PMID 10903182, 15459106, 15576400]
CTNNB1 (Catenin beta-1) activates MITF [HPRD, InnateDB, Wang; PMID 15729346, 17000761]
EP300 (Histone acetyltransferase p300) activates MITF [Cui2007, HINT, HPRD, NetPath, SPIKE, Wang; PMID 37353163, 9660747]
MAPK3 (Mitogen-activated protein kinase 3) inhibits (majority of sources) or activates MITF [HPRD, PhosphoSite, REACH, SIGNOR, Sparser, Wang, iPTMnet; PMID 10841026, 12819038]
AKT1 (RAC-alpha serine/threonine-protein kinase) inhibits MITF [PhosphoSite, SIGNOR; PMID 27702651]
CLK4 (Dual specificity protein kinase CLK4) inhibits MITF [REACH, SIGNOR; PMID 35092699]
GSK3A (Glycogen synthase kinase-3 alpha) activates MITF [CA1, Cui2007, HPRD, PhosphoSite, SIGNOR, Wang, iPTMnet, phosphoELM; PMID 10587587]
LHX2 (LIM/homeobox protein Lhx2) activates MITF [SPIKE; PMID 19906857]
MAPK11 (Mitogen-activated protein kinase 11) activates MITF [NCI-PID, Wang; PMID 11792706]
MAPK14 (Mitogen-activated protein kinase 14) activates MITF [HPRD, NCI-PID, PhosphoPoint, Wang, iPTMnet; PMID 11792706]
PAX2 (Paired box protein Pax-2) activates MITF [SPIKE; PMID 12756174]
PRKDC (DNA-dependent protein kinase catalytic subunit) activates MITF [SIGNOR; PMID 38316520]
SOX9 (Transcription factor SOX-9) activates MITF [SIGNOR; PMID 20530484]
TGFB1 (Transforming growth factor beta-1 proprotein) activates MITF [SPIKE; PMID 17728349]
WNT1 (Proto-oncogene Wnt-1) activates MITF [SPIKE; PMID 19596317]
Signalling regulators without a cited paper, each inhibits MITF: BRAF, POU3F2 [Wang]
Signalling regulators without a cited paper, each acts on MITF: CDK2 [PhosphoPoint]
Signalling regulators without a cited paper, each activates MITF: CREB1, CREB3, CREB3L1, CREB3L2, CREB3L3, CREB3L4, CREBBP, IL6, IL6R, IL6ST, JAK1, LMO4, PTK2, TCF7, TCF7L1, TCF7L2 [Wang]; EPHB2 [KEGG]; MAPK8 [PhosphoNetworks, Wang]
MITF (Microphthalmia-associated transcription factor) induces transcription of MITF [ExTRI, NTNU.Curated, PAZAR, ReMap, DoRothEA confidence B; PMID 10747853, 10770922, 10973953, 11741327, 12048204, 12093801, 12235125, 16001072, 17182868, 18444964, 19659611, 21258399, 21519923, 22012259, 23201126]
PAX3 (Paired box protein Pax-3) activates (majority of sources) or inhibits MITF [ExTRI, FANTOM4, TRRUST, DoRothEA confidence A; PMID 10480898, 10644012, 10942418, 10982026, 11237412, 11830592, 19026785, 19074888, 19403660, 20925909, 21519923, 21965087, 22290434, 9500554]
CREB1 (Cyclic AMP-responsive element-binding protein 1) induces transcription of MITF [DoRothEA-A, ExTRI, FANTOM4, GEREDB, KEGG, NTNU.Curated, RegNetwork, SIGNOR, TRED, TRRUST, DoRothEA confidence A; PMID 10841026, 16327152, 17083486, 18039926, 19067970, 19937254, 21519923, 22496449, 24267286]
SOX10 (Transcription factor SOX-10) activates (majority of sources) or inhibits MITF [DoRothEA-A, ExTRI, NTNU.Curated, PAZAR, ReMap, TFactS, TFe, TRRUST, DoRothEA confidence A; PMID 10938265, 10942418, 10973953, 10982026, 15760336, 16494873, 16921166, 19026785]
POU3F2 (POU domain, class 3, transcription factor 2) induces transcription of MITF [ExTRI, NTNU.Curated, SIGNOR, TRRUST, DoRothEA confidence D; PMID 18628967, 18829533, 22290434, 24062982]
ATF1 (Cyclic AMP-dependent transcription factor ATF-1) induces transcription of MITF [ExTRI, GEREDB, TRRUST, DoRothEA confidence D; PMID 12966428, 16766266, 20068147]
FOXD3 (Forkhead box protein D3) represses transcription of MITF [ExTRI, NTNU.Curated, TRRUST, DoRothEA confidence D; PMID 19403660, 21519923]
LEF1 (Lymphoid enhancer-binding factor 1) induces transcription of MITF [ExTRI, FANTOM4, KEGG, NTNU.Curated, RegNetwork, TRED, TRRUST, DoRothEA confidence A; PMID 10747853, 12048204]
PAX6 (Paired box protein Pax-6) induces transcription of MITF [ExTRI, GOA, ReMap, RegNetwork, TRED, DoRothEA confidence B; PMID 12756174, 17116288]
TCF4 (Transcription factor 4) represses transcription of MITF [GEREDB, Pavlidis2021, TRRUST, DoRothEA confidence D; PMID 11382753, 21519923]
AR (Androgen receptor) regulates transcription of MITF [HTRIdb; PMID 20610535]
EWSR1 (RNA-binding protein EWS) induces transcription of MITF [TRRUST; PMID 12966428]
FOXP3 (Forkhead box protein P3) regulates transcription of MITF [HTRIdb; PMID 20554955]
GLI2 (Transcription activator GLI2) represses transcription of MITF [ExTRI, NTNU.Curated; PMID 22496449]
ONECUT1 (Hepatocyte nuclear factor 6) induces transcription of MITF [ReMap, TRRUST, DoRothEA confidence B; PMID 11478782]
ONECUT2 (One cut domain family member 2) induces transcription of MITF [ExTRI, GOA, TRRUST, DoRothEA confidence D; PMID 11478782]
PAX2 (Paired box protein Pax-2) induces transcription of MITF [ExTRI, NTNU.Curated; PMID 12756174]
SOX9 (Transcription factor SOX-9) induces transcription of MITF [GEREDB, TRRUST, DoRothEA confidence D; PMID 17702866]
TRRAP (Transformation/transcription domain-associated protein) represses transcription of MITF [TRRUST; PMID 15581068]
ZEB2 (Zinc finger E-box-binding homeobox 2) induces transcription of MITF [GOA; PMID 24769727]
ZNF382 (Zinc finger protein 382) represses transcription of MITF [TRRUST, DoRothEA confidence D; PMID 20682794]
Transcription factors without a cited paper, each regulates transcription of MITF: TCF7L1 [HOCOMOCO, KEGG, DoRothEA confidence C]
hsa-miR-182-5p targets the mRNA of MITF [miRTarBase, miRecords; PMID 17597072, 19188590, 22848417]
hsa-miR-155-5p targets the mRNA of MITF [miRTarBase; PMID 22771905, 25853464]
hsa-miR-340-5p targets the mRNA of MITF [miRTarBase; PMID 25414259, 33179560]
hsa-miR-101-3p targets the mRNA of MITF [miRTarBase; PMID 23962556]
hsa-miR-218 targets the mRNA of MITF [miRTarBase; PMID 24696000]
hsa-miR-675 targets the mRNA of MITF [miRTarBase, ncRDeathDB; PMID 24335901]
hsa-miR-675b;hsa-miR-675* targets the mRNA of MITF [ncRDeathDB; PMID 24335901]
hsa-miR-96 targets the mRNA of MITF [miRTarBase, miRecords; PMID 17597072]
Small molecules without a cited paper, each acts on MITF: 42611257, 44462760 [CancerDrugsDB]
Phosphorylation at Ser73 by MAPK1 [PhosphoSite]; MAPK3 [PhosphoSite]
Phosphorylation at Ser180 by MAPK1 [HPRD, PhosphoSite, REACH, SIGNOR, Sparser, dbPTM; PMID 10673502, 12819038, 20701798, 21887372, 27428965, 29121864]; MAPK3 [HPRD, PhosphoSite, REACH, SIGNOR, Sparser; PMID 10841026, 12819038]
Phosphorylation at Ser292 by GSK3B [HPRD, KEA; PMID 10587587]
Phosphorylation at Ser298 by GSK3B [HPRD, KEA, PhosphoSite; PMID 10587587]; GSK3A [PhosphoSite]
Ubiquitination at Lys308 by UBE2I [SIGNOR; PMID 10673502]
Phosphorylation at Tyr360 by CLK4 [REACH, SIGNOR; PMID 35092699]
Phosphorylation at Ser374 by GSK3B [HPRD, KEA; PMID 10587587]
Phosphorylation at Ser383 by GSK3B [HPRD, KEA; PMID 10587587]
Phosphorylation at Ser397 by GSK3B [PhosphoSite]
Phosphorylation at Ser398 by GSK3B [HPRD, KEA; PMID 10587587]
Phosphorylation at Ser399 by GSK3B [HPRD, KEA, PhosphoSite, phosphoELM; PMID 10587587]; GSK3A [HPRD, PhosphoSite, phosphoELM]
Phosphorylation at Ser401 by GSK3B [PhosphoSite]
Phosphorylation at Ser405 by GSK3B [HPRD, PhosphoSite, REACH, RLIMS-P, SIGNOR, Sparser; PMID 10587587, 21838918, 29803170, 33332393, 25605940]; GSK3A [SIGNOR; PMID 10587587]
Phosphorylation at Ser409 by RPS6KA1 [PhosphoSite, REACH, RLIMS-P, SIGNOR, Sparser; PMID 10673502, 14726002, 20701798, 21749389, 21887372]
Phosphorylation at Ser510 by RPS6KA1 [PhosphoSite]
Phosphorylation at Ser516 by RPS6KA1 [dbPTM; PMID 10673502]; AKT1 [PhosphoSite, SIGNOR; PMID 27702651]
Binding partners, no direction known: FOS [HPRD, SPIKE; PMID 9918847, 16189514]; MITF [HINT, NetPath; PMID 36588115, 20058232, 9660747]; PATZ1 [HPRD, Lit-BM-17; PMID 11751862]; PRSS1 [KEGG]; PSMD14 [BioGRID, Lit-BM-17, NetPath; PMID 20058232]; SUMO1 [HINT, HPRD, SPIKE; PMID 15507434, 22012259, 10694430, 16189514]; TBPL1 [KEGG]; TFE3 [BioGRID, HINT, HPRD; PMID 11818452, 15507434, 33961781, 11930005]; TFEB [HINT, HPRD, SPIKE; PMID 15507434, 33961781, 9806910, 16189514]; TFEC [HPRD, SPIKE; PMID 11818452, 16189514]

Intercellular roles and location: intracellular
SIGNOR pathways: Malignant Melanoma
NetPath pathways: Kit Receptor; Receptor activator of nuclear factor kappa-B ligand (RANKL)